Pathway figure: Somitogenesis and somite patterning
Paper: Modeling human somite development and fibrodysplasia ossificans progressiva with induced pluripotent stem cells. Taiki Nakajima, et al. Development. 2018 Aug 15;145(16):dev165431. PMC6124548, Fig. 6
Automatic matches of the figure's words to Homo sapiens gene names (unchecked): FGF2, BMP4, SHH, FGF8, BMP7, TGFB3

Caption: Schematic summary of this study. (A) Recapitulation of human somitogenesis and somite patterning in vitro using human iPSCs. We generated four SM derivatives from human iPSCs in a stepwise manner by referring to these signaling environments during mouse and chick somite development as shown on the diagram. (B) Recapitulation of the FOP phenotype in two chondrogenesis pathways. Chondrogenesis was enhanced in the MSC-like cell-CI pathway but not in the SCL-CI pathway.
